Curated chemical-gene interactions, Comparative Toxicogenomics Database
Organism: Homo sapiens

Interactions in context:
- CYP1A1 protein results in increased chemical synthesis of the compound (PMID 18809730)
- CYP1A2 protein results in increased abundance of the compound (PMID 27320963)
- CYP1A2 protein results in increased chemical synthesis of the compound (PMID 18809730)
- Fluvoxamine inhibits the reaction [CYP1A2 protein results in increased chemical synthesis of the compound] (PMID 18809730)
- CYP1B1 protein results in increased chemical synthesis of the compound (PMID 18809730)
- CYP2C19 protein results in increased abundance of the compound (PMID 27320963)
- CYP2C19 protein results in increased chemical synthesis of the compound (PMID 18809730)
- CYP2C8 protein results in increased abundance of the compound (PMID 27320963)
- CYP2D6 protein results in increased abundance of the compound (PMID 27320963)
- CYP2D6 protein results in increased chemical synthesis of the compound (PMID 18809730)
- CYP3A4 protein results in increased abundance of the compound (PMID 27320963)
- CYP3A4 protein results in increased chemical synthesis of the compound (PMID 18809730)
- Ketoconazole inhibits the reaction [CYP3A4 protein results in increased chemical synthesis of the compound] (PMID 18809730)
- CYP3A5 protein results in increased chemical synthesis of the compound (PMID 18809730)
- Benzydamine inhibits the reaction [FMO1 protein results in increased chemical synthesis of the compound] (PMID 18809730)
- FMO1 protein results in increased chemical synthesis of the compound (PMID 18809730)
- Benzydamine inhibits the reaction [FMO3 protein results in increased chemical synthesis of the compound] (PMID 18809730)
- FMO3 protein results in increased abundance of the compound (PMID 27320963)
- FMO3 protein results in increased chemical synthesis of the compound (PMID 18809730)

Effects on cell and tissue processes:
- the compound promotes the reaction [[GNAQ protein results in increased positive regulation of phospholipase C-activating G protein-coupled receptor signaling pathway] which results in increased cellular response to nutrient levels], in HEK293 Cells (PMID 27278863)
- the compound promotes the reaction [[[GNAQ protein results in increased positive regulation of phospholipase C-activating G protein-coupled receptor signaling pathway] which results in increased cellular response to nutrient levels] which results in increased positive regulation of transcription by RNA polymerase II], in HEK293 Cells (PMID 27278863)
- the compound promotes the reaction [[GNAQ protein results in increased positive regulation of phospholipase C-activating G protein-coupled receptor signaling pathway] which results in increased cellular response to phorbol 13-acetate 12-myristate], in HEK293 Cells (PMID 27278863)
- the compound promotes the reaction [[[GNAQ protein results in increased positive regulation of phospholipase C-activating G protein-coupled receptor signaling pathway] which results in increased cellular response to phorbol 13-acetate 12-myristate] which results in increased positive regulation of transcription by RNA polymerase II], in HEK293 Cells (PMID 27278863)
- [JUN gene mutant form results in decreased activity of JUN protein] inhibits the reaction [the compound promotes the reaction [[GNAQ protein results in increased positive regulation of phospholipase C-activating G protein-coupled receptor signaling pathway] which results in increased cellular response to phorbol 13-acetate 12-myristate]], in HEK293 Cells (PMID 27278863)
- [JUN gene mutant form results in decreased activity of JUN protein] inhibits the reaction [the compound promotes the reaction [[[GNAQ protein results in increased positive regulation of phospholipase C-activating G protein-coupled receptor signaling pathway] which results in increased cellular response to phorbol 13-acetate 12-myristate] which results in increased positive regulation of transcription by RNA polymerase II]], in HEK293 Cells (PMID 27278863)
- the compound promotes the reaction [GNAQ protein results in increased positive regulation of phospholipase C-activating G protein-coupled receptor signaling pathway], in HEK293 Cells (PMID 27278863)
- [JUN gene mutant form results in decreased activity of JUN protein] inhibits the reaction [the compound promotes the reaction [GNAQ protein results in increased positive regulation of phospholipase C-activating G protein-coupled receptor signaling pathway]], in HEK293 Cells (PMID 27278863)

Compound: clozapine N-oxide (MeSH C079149)
